Organism: Homo sapiens
Category: Drug Action

Compounds and other labels in the diagram:
Paclitaxel

Pathway: Paclitaxel Drug Metabolism Action Pathway (PW145315)